Regulated operon: ypuA
Species: Bacillus subtilis 168
Database: DBTBS 4.1

Genes
Genes Synonyms Direction Genome position Function COG ID
ypuA
+ 2436045..2436917 COG4086S

Operon evidence: Northern blotting (0.8 kb transcript); upstream and downstream genes are on the opposite strand
Reference: Azevedo V, et al. (1993), Genbank L09228

Promoters

No Data

Terminator

Terminator sequence Absolute position Position from stop codon Free energy [kcal/mol] Downstream of
AAAAGCGCCGAAAAATCGGCGCTTTCTTTTATTGCTTT
    >>>>>>>    <<<<<<<
2436923..2436940
6..23
-12.0
ypuA
